Cyanophycin metabolism in Synechocystis sp. PCC 6803
Subsystem of iJN678, a genome-scale metabolic model of Synechocystis sp. PCC 6803. It holds 2 reactions and 2 genes.

1. Cyanophycinase
   Cyanophycin (multi-Larginyl-poli [L--aspartic acid]) polimer (n+2) + 2 H2O → L-Arginine + L-Aspartate + Cyanophycin (multi-Larginyl-poli [L--aspartic acid]) polimer (n)  (cytosol)
   Genes: slr2001

2. Cyanophycin sinthetase
   L-Arginine + L-Aspartate + 2 ATP + Cyanophycin (multi-Larginyl-poli [L--aspartic acid]) polimer (n) → 2 ADP + Cyanophycin (multi-Larginyl-poli [L--aspartic acid]) polimer (n+2) + 2 H+ + 2 Phosphate  (cytosol)
   Genes: slr2002

Genes: slr2001, slr2002